PLA2G4D: innate immunity interactions
Curated in InnateDB. Organism: Homo sapiens.

APP interacts with PLA2G4D (physical association). protein array, PMID 21832049